dibenzoylmethane
Mus musculus, Comparative Toxicogenomics Database, MeSH C061481

Dibenzoylmethane results in increased expression of mRNA:
- Cbr3, Ephx1, Gclc, Gstm1, Gstm3, Ugt2b5 (PMID 17942926)

Dibenzoylmethane results in decreased expression of protein:
- Ccnd1, Cdkn1a, Ptgs2 (PMID 17942926)

Dibenzoylmethane results in decreased phosphorylation of protein:
- Akt1 (PMID 17942926)

Dibenzoylmethane results in increased expression of protein:
- Bax (PMID 17942926)

Dibenzoylmethane results in decreased expression of mRNA:
- Clu (PMID 17942926)

Dibenzoylmethane results in increased activity of protein:
- Ephx1 (PMID 3621371)

Interactions in context:
- [dibenzoylmethane co-treated with sulforaphane] results in decreased phosphorylation of AKT1 protein (PMID 17942926)
- [sulforaphane co-treated with dibenzoylmethane] results in increased expression of CBR3 mRNA (PMID 17942926)
- [sulforaphane co-treated with dibenzoylmethane] results in decreased expression of CLU mRNA (PMID 17942926)
- [sulforaphane co-treated with dibenzoylmethane] results in increased expression of EPHX1 mRNA (PMID 17942926)
- [sulforaphane co-treated with dibenzoylmethane] results in increased expression of GCLC mRNA (PMID 17942926)
- [sulforaphane co-treated with dibenzoylmethane] results in increased expression of GSTM1 mRNA (PMID 17942926)
- [sulforaphane co-treated with dibenzoylmethane] results in increased expression of GSTM3 mRNA (PMID 17942926)
- [sulforaphane co-treated with dibenzoylmethane] results in increased expression of PTGR1 mRNA (PMID 17942926)
- [sulforaphane co-treated with dibenzoylmethane] results in increased expression of UGT2B5 mRNA (PMID 17942926)
